MNXR186670: aabscisic acid 7'-hydroxylase

Reaction: 7'-hydroxyabscisate (MNXM1371650) + Flavin (MNXM729101) + H2O (WATER) = 2-cis-(+)-abscisate (MNXM725931) + Reduced flavin (MNXM728242) + O2 (MNXM735438)
Not balanced or not checked.

The same reaction in each source database:
- ModelSEED rxn46067 (aabscisic acid 7'-hydroxylase): O2 + (-)-ABA + Reduced flavin = H2O + H+ + Flavin + (2Z,4E)-5-[1-hydroxy-2-(hydroxymethyl)-6,6-dimethyl-4-oxocyclohex-2-en-1-yl]-3-methylpenta-2,4-dienoic acid
